Recent Advances in Herbal-Derived Products with Skin Anti-Aging Properties and Cosmetic Applications
Recent Advances in Herbal-Derived Products with Skin Anti-Aging Properties and Cosmetic Applications. Erika F. Costa, et al. Molecules. 2022 Nov;27(21):7518. PMC9658815, F5

Signaling pathway MITF expression. α-MSH, melanocyte-stimulating hormone; AC, adenylyl cyclase; ACTH, adrenocorticotropic hormone; ATP, adenosine triphosphate; cAMP, cyclic adenosine monophosphate; CREB, cAMP response element; GDP, guanosine diphosphate; GTP, guanosine triphosphate; MCR1, melanocyte-specific melanocortin-1receptor; MITF, microphthalmia-associated transcription factor; PKA, protein kinase A; POMC, pro-opiomelanocortin; TYR, tyrosinase; TYRP-1, tyrosinase-related protein-1; TYRP-2, tyrosinase-related protein-2. The illustration was drawn using Biorender software.

Possible Homo sapiens genes, matched automatically to the figure's text: POMC, TYRP1, MITF
